MUDENG Augmentation: A Genesis in Anti-Cancer Therapy?
The MUDENG Augmentation: A Genesis in Anti-Cancer Therapy?. Manikandan Muthu, et al. Int J Mol Sci. 2020 Aug;21(15):5583. PMC7432215, F2

TRAIL-mediated apoptotic signaling pathway overview: Binding of TRAIL to cognate TRAIL receptor, TRAIL-R1/2 results in receptor oligomerization and recruitment of Fas-associated protein with death domain (FADD) and caspase-8 to form a functional death-inducing signaling complex (DISC). Upon DISC formation, caspase-8/-10 is cleaved and activated, which in turn can cleave and activate caspase-3 and the BH3-only protein Bid. Active, cleaved BID (tBid) can bind to pro-apoptotic BAX and BAK, resulting in mitochondrial membrane permeabilization and release of mitochondrial proteins cytochrome c. Cytochrome c, apoptotic protease-activating factor 1 (APAF1) and caspase-9 combine with ATP to form a functional apoptosome that results in cleavage and activation of caspase-9, which can then cleave caspase-3. Caspase-3 can cleave a large number of intracellular targets resulting in the morphological and biochemical hallmarks of apoptosis (Stuckey and Shah, 2013 []). Upon TRAIL stimulation, MuD activation by caspase-3 occurs prior to Bcl-2 cleavage and Bid may be essential for the regulation of MuD expression and function upon TRAIL stimulation. Abbreviations: TRAIL, tumor necrosis factor (TNF)-related apoptosis-inducing ligand; APAF-1, apoptotic protease activating factor-1; Bid; BH3-interacting domain death agonist; Bcl-2, B cell chronic lymphocytic leukemia/lymphoma 2; BAK, Bcl-2 homologous antagonist/killer; BAX, Bcl-2-associated protein; FADD, Fas-associated death domain; cFLIP, cellular FLICE-inhibitory protein; DISC, death-inducing signaling complex.

Possible Homo sapiens genes, matched automatically to the figure's text: CASP3, BID, CASP9, BAX, APAF1, FADD
